Human Hippo signaling pathway
Pathway Databases: Making Chemical and Biological Sense of the Genomic Data Flood. Peter D’Eustachio. Chem Biol. ;20(5):629-635. PMC3678733, Figure 1

Human Hippo signaling pathway. Kinase cascade components STK, LATS, MOB, and SAV1 interact, leading to the phosphorylation and cytosolic sequestration of YAP and WWTR1 transcription factors. Caspase 3 may activate this process by cleaving STK3, increasing its kinase activity. Cytosolic sequestration of YAP and WWTR1 may also be mediated by AMOT and ZO proteins.

Automatic matches of the figure's words to Homo sapiens gene names (unchecked): NPHP4, YWHAE, YWHAB, DVL2, AMOT
